SLX4IP (Homo sapiens): relations recorded in Comparative Toxicogenomics Database

SLX4IP is affected by (-)-epigallocatechin 3-gallate [PMID 22079256]; FR900359 [PMID 37730182]; aflatoxin B1 [PMID 27153756]; amiodarone [PMID 19774075]; benzo[a]pyrene [PMID 20064835]; benzo[e]pyrene [PMID 30157460]; bisphenol A [PMID 28505145, 31601247]; methapyrilene [PMID 30157460]; nickel sulfate [PMID 22714537]; potassium chromate [PMID 22079256]; quercetin [PMID 21632981]; sodium arsenite [PMID 22714537].